Pathway figure: Model of rRNA biogenesis in rice
Paper: Ribosomal RNA Biogenesis and Its Response to Chilling Stress in Oryza sativa. Runlai Hang, et al. Plant Physiol. 2018 May;177(1):381-397. PMC5933117, Figure 6
Text mining of the figure suggests these Homo sapiens genes: POLI, PPA1, C2

Caption: Model of rRNA biogenesis in rice. Primary transcripts generated by RNA Polymerase I are first processed at P in the 5′ ETS and at an unknown site in the 3′ ETS to generate 35S(P), which undergoes further pre-rRNA processing by alternative pathways distinguished by the order of ITS1 splitting and 5′ ETS removal, to generate mature 18S, 5.8S, and 25S rRNAs. In the major ITS1-first pathway, the 35SP transcript is split at ITS1 endonucleolytic site A3 into P-A3 and 27SA3 precursors. In the minor 5′ ETS-first pathway, the removal of the 5′ ETS in the 35S(P) transcript occurs first to generate the 32S intermediate before its split at the ITS1 cleavage site A2. Both endo- and exonucleolytic processing occur sequential and coordinately in this progress. Precursors with partial transparency indicate putative intermediates in these pathways.
